Reaction: 1-tetradecanoyl-sn-glycerol 3-phosphate (MNXM1371573) + myristoyl-[acyl-carrier protein] (MNXM728548) = dimyristoyl phosphatidic acid (MNXM737414) + acyl carrier protein
Not balanced or not checked.

The same reaction in each source database:
- BiGG: Acyl carrier protein + 1,2-ditetradecanoyl-sn-glycerol 3-phosphate = 1-tetradecanoyl-sn-glycerol 3-phosphate + Myristoyl-ACP (n-C14:0ACP)

Names: 1-tetradecanoyl-sn-glycerol 3-phosphate O-acyltransferase (n-C14:0); 1-acylglycerol-3-phosphate O-acyltransferase
EC numbers: 2.3.1.51 (1-acylglycerol-3-phosphate O-acyltransferase)
Source identifiers: BiGG AGPAT140
MetaNetX MNXR95559
